EGFR-TNK2 complex
Homo sapiens, CORUM

ACK1 (TNK2) is an ubiquitin-binding protein that interacts with epidermal growth factor receptor (EGFR1) upon EGF stimulation. The authors demonstrated that ACK1 is a ubiquitin-binding protein and functions as regulater of ligand-induced EGFR degradation (PMID: 17182860).

Functions: regulation of epidermal growth factor receptor signaling pathway; response to epidermal growth factor
Cell line: HeLa cells, BE2C cells, NSCLC H-358 cells, MDA-MB-231, simulated with EGF
Purification: anti bait coimmunoprecipitation
Reference: PMID 17182860

Subunits (2):
- EGFR (epidermal growth factor receptor): Epidermal growth factor receptor
- TNK2 (tyrosine kinase non receptor 2): Activated CDC42 kinase 1
